Gene cluster studied by experiment.
Organism: Bacteroides thetaiotaomicron VPI-5482
Genome: NC_004663.1, 3989587-4001991
Loci: BT_RS15855-BT_RS15875 (BT3130-BT3134)
Evidence: gene mutant, mice colonization with mutant
PMID: 37598339

Genes in order:

BT_RS15855, 1-2208 (-): CAZyme, GH92
BT_RS15860, 2255-4411 (-): CAZyme, GH36
BT_RS15865, 4436-6382 (-): CAZyme, CE20 + CE20
BT_RS15870, 6391-8412 (-): CAZyme, GH27
BT_RS15875, 8590-12405 (-): transcription factor, HTH_AraC,HTH_AraC,DBD-SUPERFAMILY + 0036286,DBD-SUPERFAMILY + 0035607

The entry described above is raffinose family oligosaccharides degradation locus of Bacteroides thetaiotaomicron VPI-5482 (PUL0717).